Enzyme class EC 1.2.7.-: Oxidoreductases > Acting on the aldehyde or oxo group of donors > With an iron-sulfur protein as acceptor

Members:

- EC 1.2.7.1: pyruvate synthase. 2 oxidized [2Fe-2S]-[ferredoxin] + pyruvate + CoA = 2 reduced [2Fe-2S]-[ferredoxin] + acetyl-CoA + CO2 + H(+)
- EC 1.2.7.2: Deleted entry
- EC 1.2.7.3: 2-oxoglutarate synthase. 2 oxidized [2Fe-2S]-[ferredoxin] + 2-oxoglutarate + CoA = succinyl-CoA + 2 reduced [2Fe-2S]-[ferredoxin] + CO2 + H(+)
- EC 1.2.7.4: anaerobic carbon-monoxide dehydrogenase. CO + 2 oxidized [2Fe-2S]-[ferredoxin] + H2O = 2 reduced [2Fe-2S]-[ferredoxin] + CO2 + 2 H(+)
- EC 1.2.7.5: aldehyde ferredoxin oxidoreductase. an aldehyde + 2 oxidized [2Fe-2S]-[ferredoxin] + H2O = a carboxylate + 2 reduced [2Fe-2S]-[ferredoxin] + 3 H(+)
- EC 1.2.7.6: glyceraldehyde-3-phosphate dehydrogenase (ferredoxin). D-glyceraldehyde 3-phosphate + 2 oxidized [2Fe-2S]-[ferredoxin] + H2O = (2R)-3-phosphoglycerate + 2 reduced [2Fe-2S]-[ferredoxin] + 3 H(+)
- EC 1.2.7.7: 3-methyl-2-oxobutanoate dehydrogenase (ferredoxin). 3-methyl-2-oxobutanoate + 2 oxidized [2Fe-2S]-[ferredoxin] + CoA = 2-methylpropanoyl-CoA + 2 reduced [2Fe-2S]-[ferredoxin] + CO2 + H(+)
- EC 1.2.7.8: indolepyruvate ferredoxin oxidoreductase. indole-3-pyruvate + 2 oxidized [2Fe-2S]-[ferredoxin] + CoA = (indol-3-yl)acetyl-CoA + 2 reduced [2Fe-2S]-[ferredoxin] + CO2 + H(+)
- EC 1.2.7.9: Transferred entry: 1.2.7.3 (2-oxoglutarate synthase)
- EC 1.2.7.10: oxalate oxidoreductase. oxidized 2[4Fe-4S]-[ferredoxin] + oxalate = reduced 2[4Fe-4S]-[ferredoxin] + 2 CO2
- EC 1.2.7.11: 2-oxoacid oxidoreductase (ferredoxin). a 2-oxocarboxylate + 2 oxidized [2Fe-2S]-[ferredoxin] + CoA = an acyl-CoA + 2 reduced [2Fe-2S]-[ferredoxin] + CO2 + H(+)
- EC 1.2.7.12: formylmethanofuran dehydrogenase. N-formylmethanofuran + 2 oxidized [2Fe-2S]-[ferredoxin] + H2O = methanofuran + 2 reduced [2Fe-2S]-[ferredoxin] + CO2 + H(+)
